Organism: Homo sapiens
Source: CollecTRI
Content: signed transcription factor to target gene interactions collected from curated and text-mined resources

Activated targets (2):
- CDKN1A (cyclin dependent kinase inhibitor 1A): TRRUST; PMID 21377781
- CDKN1B (cyclin dependent kinase inhibitor 1B): TRRUST; PMID 21377781

Repressed targets (3):
- CCND1 (cyclin D1): TRRUST; PMID 21377781
- HAND1 (heart and neural crest derivatives expressed 1): GOA; PMID 15509787
- TCF3 (transcription factor 3): GOA; PMID 15509787

Targets with no sign in the literature, counted as activated by default (2):
- NFKB1 (nuclear factor kappa B subunit 1): TRRUST; PMID 18752053
- RELA (RELA proto-oncogene, NF-kB subunit): TRRUST; PMID 18752053

Transcription factor: FHL2 (four and a half LIM domains 2)
